# Chlordecone
KEGG compound C01792
Also called: Kepone

## Properties
Formula: C10Cl10O
Exact mass: 485.6834
Mol weight: 490.62

## Reactions
Chlordecone alcohol + NADP+ <=> Chlordecone + NADPH + H+ (R03716, EC 1.1.1.225)

## Classification
Endocrine disrupting compounds > Pesticides and herbicides > Organochlorine pesticides

## Cross-references
CAS: 143-50-0
PubChem: 4919
ChEBI: 16548
PDB-CCD: 27E[PDBj]
J-GLOBAL: J10.213J
